FOS
Signalling relations curated in SPIKE. Organism: Homo sapiens.
FOS components of AP-1

- Family with members: FOS, FOSB, FOSL1, FOSL2